Automatic matches of the figure's words to Homo sapiens gene names (unchecked): EEF2K, ARC, EEF2

Caption: Group I mGluRs activate eEF2K via calcium-calmodulin (CaM). eEF2K phosphorylates eEF2, which inhibits elongation generally but increases Arc/Arg3.1 translation. Arc/Arg3.1 forms a complex with endophilin2/3 (Endo) and dynamin (Dyn) and induces the internalization of AMPAR (). FMRP inhibits the translation of Arc/Arg3.1 at the basal state. Arc/Arg3.1 induction alone is not sufficient for mGluR-LTD, indicating that mGluR activates another pathway that is required to internalize AMPAR (). In Fmr1 KO mice, the synthesis of Arc/Arg3.1 protein is constitutively derepressed, and de novo synthesis of Arc/Arg3.1 is not required for mGluR-LTD.
Paper: Elongation Factor 2 and Fragile X Mental Retardation Protein Control the Dynamic Translation of Arc/Arg3.1 Essential for mGluR-LTD. Sungjin Park, et al. Neuron. 2008 Jul 10;59(1):70-83. PMC2743934, F8
Pathway figure: Elongation Factor 2 and Fragile X Mental Retardation Protein Control the Dynamic Translation of Arc/Arg3.1 Essential for mGluR-LTD
